MNXR182779: TrnRxn_cpd19148

Reaction: sodium chloride [side 1] = sodium chloride [side 2]
Mass and charge balanced. Transport between compartments.
Compounds:
- sodium chloride (MNXM161119; chebi:26710), ClNa, charge 0, SMILES [Cl-].[Na+]

The same reaction in each source database:
- ModelSEED rxn39173 (TrnRxn_cpd19148): Sodium chloride [inside] = Sodium chloride [outside]
